Lysine biosynthesis and Pyruvate metabolism in Kluyveromyces lactis NRRL Y-1140
Subsystem of OptFlux repository model iOD907, a genome-scale metabolic model of Kluyveromyces lactis NRRL Y-1140. It holds 2 reactions and 2 genes.

1. R00271 C3 (Acetyl-CoA+H2O+2-Oxoglutarate=>(R)-2-Hydroxybutane-1,2,4-tricarboxylate+CoA) (00299), EC 2.3.3.14
   C00026 2-Oxoglutarate + C00001 H2O + C00024 Acetyl-CoA → C01251 (R)-2-Hydroxybutane-1,2,4-tricarboxylate + C00010 CoA  (cytoplasmic)
   Genes: LYS21B_KLULA_KLLA0E23695g or LYS21A_KLULA_KLLA0F05489g
   KEGG R00271

2. R00271 C4 (Acetyl-CoA+H2O+2-Oxoglutarate=>(R)-2-Hydroxybutane-1,2,4-tricarboxylate+CoA) (00300), EC 2.3.3.14
   C00026 2-Oxoglutarate + C00001 H2O + C00024 Acetyl-CoA → C01251 (R)-2-Hydroxybutane-1,2,4-tricarboxylate + C00010 CoA  (mitochondrial)
   Genes: LYS21B_KLULA_KLLA0E23695g or LYS21A_KLULA_KLLA0F05489g
   KEGG R00271

Genes: LYS21B_KLULA_KLLA0E23695g, LYS21A_KLULA_KLLA0F05489g